UDP-N-acetylmuramoyl-L-Ala-D-gamma-Glu-6-carboxy-L-Lys-D-Ala (cpd02917) in ModelSEED biochemistry

formula C38H56N8O27P2, charge -4, mass 1104.0; SMILES CC(=O)N[C@H]1[C@@H](OP(=O)([O-])OP(=O)([O-])OC[C@H]2O[C@@H](n3ccc(=O)[nH]c3=O)[C@H](O)[C@@H]2O)O[C@H](CO)[C@@H](O)[C@@H]1O[C@H](C)C(=O)N[C@@H](C)C(=O)N[C@H](CCC(=O)N[C@@H](CCC[C@@H]([NH3+])C(=O)[O-])C(=O)N[C@H](C)C(=O)[O-])C(=O)[O-]; InChIKey GTTWNLXGSDZECO-HOZNVNQUSA-J

Synonyms: UDP-MurNAc-L-Ala-gamma-D-Glu-meso-DAP-D-Ala; UDP-MurNAc-tetrapeptide; UDP-N-acetylmuramoyl-L-alanyl-D-gamma-Glu-6-carboxy-L-lys-D-ala; UDP-N-acetylmuramoyl-L-alanyl-D-gamma-glutamyl-6-carboxy-L-lysl-D-alaniine; UDP-N-acetylmuramoyl-L-alanyl-D-gamma-glutamyl-6-carboxy-L-lysyl-D- alanine; UDP-N-acetylmuramoyl-L-alanyl-D-gamma-glutamyl-6-carboxy-L-lysyl-D-alanine; UDP-N-acetylmuramoyl-L-alanyl-D-gamma-glutamyl-meso-2,6-diaminoheptanedioate-D-alanine; UDP-N-acetylmuramoyl-L-alanyl-D-gamma-glutamyl-meso-2,6-diaminopimeloyl-D-alanine

KEGG C04804; MetaCyc UDP-MURNAC-TETRAPEPTIDE

Formed in:
- H2O + UDP-N-acetylmuramoyl-L-alanyl-D-glutamyl-6-carboxy-L-lysyl-D-alanyl- D-alanine <=> D-Alanine + UDP-N-acetylmuramoyl-L-Ala-D-gamma-Glu-6-carboxy-L-Lys-D-Ala (rxn14135, EC 3.4.17.8)
- H2O + UDP-N-acetylmuramoyl-L-Ala-D-gamma-Glu-6-carboxy-L-Lys-(D-Ala)2 <=> D-Alanine + UDP-N-acetylmuramoyl-L-Ala-D-gamma-Glu-6-carboxy-L-Lys-D-Ala (rxn39923, EC 3.4.17.8)
- ATP + UDP-MurNAc + L-Ala-gamma-D-Glu-DAP-D-Ala <=> ADP + Phosphate + H+ + UDP-N-acetylmuramoyl-L-Ala-D-gamma-Glu-6-carboxy-L-Lys-D-Ala (rxn42183)
Consumed in:
- H2O + UDP-N-acetylmuramoyl-L-Ala-D-gamma-Glu-6-carboxy-L-Lys-D-Ala <=> L-Alanine + UDP-N-acetylmuramoyl-L-alanyl-D-gamma-glutamyl-meso-2-6-diaminopimelate (rxn28612)
- H2O + UDP-N-acetylmuramoyl-L-Ala-D-gamma-Glu-6-carboxy-L-Lys-D-Ala <=> D-Alanine + UDP-N-acetylmuramoyl-L-alanyl-D-gamma-glutamyl-meso-2-6-diaminopimelate (rxn41317)